EC 1.11.1.6: catalase (BRENDA) (part 5 of 14)
Reaction: 2 H2O2

Inhibitors (-) (continued):
- cyanide (catalase activity at pH 4.5, in comparison to the other two pH optima at 6.5 and 10.0, has lowest sensitivity to cyanide); Brassica oleracea [Tayefi-Nasrabadi 2008b]
- cyanide (most potent inhibitor of root nodule catalase); Medicago sativa, Phaseolus vulgaris [Tejera Garcia 2007]
- dinitrosyl iron complex (decrease in enzyme activity without changing the mechanism. The inhibition efficiency is elevated by two orders of magnitude and also increases with decrease in pH in the presence of 150 mM chloride or 150 mM bromide or 0.050 mM thiocyanate. In presence of oxyhemoglobin plus o-phenanthroline, the inhibitory effect is sharply attenuated); Bos taurus [Titov 2008]
- Dithionite; Medicago sativa, Phaseolus vulgaris [Tejera Garcia 2007]
- dithiothreitol; Medicago sativa, Phaseolus vulgaris [Tejera Garcia 2007]
- dithiothreitol (50% inhibition at 10 mM); Beta vulgaris var. cicla [Dincer 2001]
- dithiothreitol (complete inactivation); Capra capra [Miyahara 1978]
- dithiothreitol (complete inhibition at 33 mM); Capra capra [Chatterjee 1993]
- dithiothreitol (slight inactivation); Lens culinaris [Schiefer 1976]
- dithiothreitol (the activity can be inhibited by 75% by addition of 5 mM dithiothreitol); Chlamydomonas reinhardtii [Shao 2008]
- dithiothreitol slight inhibition at 10 mM for all three isoforms; Zea mays [Chandlee 1983]
- EDTA; Vigna mungo [Kandukuri 2012]
- EDTA (10 mM EDTA reduces activity by 27%); Oceanobacillus oncorhynchi [Calandrelli 2008]
- eicosapentaenoic acid (the incubation of Jurkat cells with 0.1 mM eicosapentaenoic acid causes a significant decrease of catalase activity but not of protein or mRNA content); Homo sapiens [Azevedo-Martins 2008]
- Endogenous inhibitor purified on catalase-Sepharose from bovine, different inhibition sensitivities for three isoforms; Zea mays [Chandlee 1983]
- enzyme is not inhibited by presence of 5 mM sodium azide; Metallosphaera hakonensis [Ebara 2008]
- epicatechin gallate; Bos taurus [Krych 2013]
- epigallocatechin gallate; Bos taurus [Krych 2013]
- ethane-1,2-diol (activity at 30-60°C in presence of ethanol-1,2-diol, overview); Bos taurus [Cantemir 2013]
- ethanol (in vitro inhibitor); Homo sapiens [Aebi 1983]
- ethanol/chloroform (25%/15%, 71% residual activity); Scedosporium boydii [Mina 2015]
- F-; Aspergillus niger [Kikuchi-Torii 1982]
- F- (in vitro inhibitor); Homo sapiens [Aebi 1983]
- Fe2+; Vigna mungo [Kandukuri 2012]
- Fe2+ (14% inhibition at 1.5 mM); Beta vulgaris var. cicla [Dincer 2001]
- formaldehyde (non-competitive inhibition); Capra capra [Chatterjee 1993]
- formic acid (in vitro inhibitor); Homo sapiens [Aebi 1983]
- galangin; Bos taurus [Krych 2013]
- gallic acid; Bos taurus [Krych 2013]
- gamma-linolenic acid (the incubation of Jurkat cells with 0.05 mM gamma-linolenic acid causes a significant decrease of catalase activity but not of protein or mRNA content); Homo sapiens [Azevedo-Martins 2008]
- Glutaraldehyde (24% inactivation at 8%); Beta vulgaris var. cicla [Dincer 2001]
- Glutaraldehyde (the presence of trace amount of glutaraldehyde in immobilization medium causes the catalase activity to decline); Bos taurus [Alptekin 2009]
- glycerol trinitrate; Homo sapiens [Boehmer 2011]
- H2O2; Rhodobacter capsulatus [Hochman 1987]
- H2O2 (50% inhibition for catalase at 4.5 mM, for peroxidase at 0.4 mM); Halobacterium salinarum [Brown-Petersen 1993]
- H2O2 (55% inactivation at 10 mM in 60 min); Beta vulgaris var. cicla [Dincer 2001]
- H2O2 (H2O2 causes 17% inhibition at 80 mM); Oceanobacillus oncorhynchi [Calandrelli 2008]
- H2O2 (catalase activity at pH 4.5 is inhibited by 5 mM H2O2 and above); Brassica oleracea [Tayefi-Nasrabadi 2008b]
- H2O2 (excess H2O2 inhibits the enzyme. In the presence of excess H2O2, [FeII/FeII]-ADEec rapidly loses its ability to deaminate adenine); Escherichia coli [Kamat 2011]
- H2O2 (inactivation at temperatures above 40°C, overview); Bos taurus [Cantemir 2013]
- H2O2 (inactivation half-life: 20-30 min at 2 mM); Escherichia coli, Rhodobacter capsulatus [Nadler 1986]
- H2O2 (inhibition above 50 mM); Kloeckera sp. [Mozaffar 1986]
- H2O2 (inhibitory above 60 mM); Thermoascus aurantiacus [Wang 1998]
- H2O2 (rapid inactivation above 0.1 M); Homo sapiens [Aebi 1984]
- H2O2 (substrate inhibition, no detectable activity above 60 mM H2O2); Oryza sativa [Mondal 2008]
- Hg2+ (10 mM, 14% residual activity); Scedosporium boydii [Mina 2015]
- histidine (10 mM histidine reduces activity by 19%); Oceanobacillus oncorhynchi [Calandrelli 2008]
- hydroxyl radicals (inactivation of isoform Cat-1); Neurospora crassa [Peraza 2002]
- hydroxylamine; Aspergillus niger, Bos taurus, Escherichia coli, Homo sapiens, Micrococcus luteus, Proteus mirabilis, Pseudomonas aeruginosa, Pseudomonas syringae, Saccharomyces cerevisiae, Rhodospirillum rubrum, Bacillus sp. (in: Bacteria), Paracoccidioides brasiliensis [Switala 2002, Lee 2007, Wang 2008, Chagas 2010]
- hydroxylamine (0.00011 mM, 50% inhibition); Rhodospirillum rubrum [Kang 2006]
- hydroxylamine (50% inhibition for catalase at 0.002 mM, for peroxidase at 0.078 mM); Rhodobacter capsulatus [Hochman 1987]
- hydroxylamine (85.1% inactivation at 0.005 mM); Cereibacter sphaeroides [Terzenbach 1998]
- hydroxylamine (99% inhibition of catalase activity and 17% inhibition of peroxidase activity at 0.1 mM, complete inhibition of catalase activity and 56% inhibition of peroxidase activity at 1 mM); Mycobacterium sp. [Ro 2003]
- hydroxylamine (in vitro inhibitor); Homo sapiens [Aebi 1983]
- Hydroxylamine hydrochloride (0.05 mM, 78% inhibition); Acinetobacter sp. YS0810 [Fu 2014]
- Hydroxylamine hydrochloride (strong inhibition); Oceanobacillus oncorhynchi [Calandrelli 2008]
- indole acetic acid (non-competitive inhibition); Capra capra [Chatterjee 1993]
- inositol phosphoglycan-like compound from Bos taurus thyroid gland (produced by the hydrolysis of the membrane-bound glycosyl phosphoinositides, noncompetitive inhibition. 50% residual activity, the site of action is not the prosthetic group); Escherichia coli [Thomasz 2007]
- inositol phosphoglycan-like compound from Escherichia coli (produced by the hydrolysis of the membrane-bound glycosyl phosphoinositides, noncompetitive inhibition. 50% residual activity, the site of action is not the prosthetic group); Escherichia coli [Thomasz 2007]
- iodoacetamide (50% inhibition at 2 mM); Beta vulgaris var. cicla [Dincer 2001]
- iodoacetamide (complete inhibition at 11.7 mM); Capra capra [Chatterjee 1993]
- isosorbide dinitrate; Homo sapiens [Boehmer 2011]
- kaempferol; Bos taurus [Krych 2013]
- KCN; Penicillium simplicissimum, Halobacterium salinarum, Aspergillus niger [Fraaije 1996, Brown-Peterson 1995, Kikuchi-Torii 1982]
- KCN (50% inhibition at 0.08 mM); Methanobrevibacter arboriphilus [Shima 2001]
- KCN (50% inhibition at 0.65 mM); Beta vulgaris var. cicla [Dincer 2001]
- KCN (50% inhibition of both catalase and peroxidase activities at 0.02 mM); Rhodobacter capsulatus [Hochman 1987]
- KCN (72.5% inactivation at 0.005 mM); Cereibacter sphaeroides [Terzenbach 1998]
- KCN (73% inactivation at 0.01 mM); Vibrio rumoiensis [Yumoto 2000]
- KCN (74% inhibition of catalase activity and 86% inhibition of peroxidase activity at 0.1 mM, 96% inhibition of catalase and peroxidase activity at 1 mM); Mycobacterium sp. [Ro 2003]
- KCN (97% inhibition at 1 mM); Neurospora crassa [Jacob 1979a]
- KCN (IC50: 0.005 mM); Methanosarcina barkeri [Shima 1999]
- KCN (acting in vitro); Homo sapiens [Aebi 1983]
- KCN (effective inhibition); Halobacterium salinarum [Brown-Petersen 1993]
- KCN (inhibitory. Inhibition of extracellular catalase activity leads to a striking inactivation of secreted cysteine cathepsins); Homo sapiens [Herve-Grepinet 2008]
- KCN (isoform Cat-2, IC50: 0.146 mM, catalase activity, IC50: 0.168 mM, peroxidase activity); Neurospora crassa [Peraza 2002]
- KCN strong inhibition for all three isoforms at 1 mM; Zea mays [Chandlee 1983]
- KNO2 (37% inhibition at 1 mM); Neurospora crassa [Jacob 1979a]
- KNO3 (14% inhibition at 1 mM); Neurospora crassa [Jacob 1979a]
- L-aspartic acid (25% inhibition at 16 mM); Capra capra [Chatterjee 1993]
- L-aspartic acid (92% inhibition at 30 mM); Beta vulgaris var. cicla [Dincer 2001]
- L-cysteine (35% inhibition at 3.3 mM); Capra capra [Chatterjee 1993]
- L-Glutamic acid (84% inhibition at 30 mM); Beta vulgaris var. cicla [Dincer 2001]
- L-lactic acid (63% inhibition at 25 mM); Capra capra [Chatterjee 1993]
- L-Malic acid (50% inhibition at 6 mM); Capra capra [Chatterjee 1993]
- L-tryptophan (80% inhibition at 1.6 mM); Capra capra [Chatterjee 1993]
- L-tyrosine (80% inhibition at 5 mM); Capra capra [Chatterjee 1993]
- linoleic acid (the incubation of Jurkat cells with 0.1 mM linoleic acid causes a significant decrease of catalase activity but not of protein or mRNA content); Homo sapiens [Azevedo-Martins 2008]
- luteolin; Bos taurus [Krych 2013]
- Maleic acid (51% inhibition at 0.8 mM); Capra capra [Chatterjee 1993]
- methanol (in vitro inhibitor); Homo sapiens [Aebi 1983]
- MgCl2 (irreversible loss of activity at 2 M); Halobacterium salinarum [Brown-Peterson 1995]
- Mn2+ (1 mM, 50% of initial activity); Pigmentiphaga sp. DL-8 [Dong 2015]
- Mn2+ (30% inhibition at 1 mM); Capra capra [Chatterjee 1993]
- Mn2+ (56% inhibition at 1 mM); Beta vulgaris var. cicla [Dincer 2001]
- myricetin; Bos taurus [Krych 2013]
- N-bromosuccinimide (complete inhibition at 3.34 mM); Capra capra [Chatterjee 1993]
- N-ethylmaleimide (complete inhibition at 18.3 mM); Capra capra [Chatterjee 1993]
- NaCl (50 mM, 17% residual activity in leaf, 54% residual activity in nodule); Medicago sativa [Tejera Garcia 2007]
- NaCl (50 mM, 30% residual activity in leaf, 24% residual activity in nodule); Phaseolus vulgaris [Tejera Garcia 2007]
- NaCN (50% inhibition at 12 mM); Pseudomonas aeruginosa, Pseudomonas syringae [Switala 2002]
- NaCN (50% inhibition at 15 mM); Brucella abortus, Xanthomonas campestris [Switala 2002]
- NaCN (50% inhibition at 150 mM); Helicobacter pylori [Switala 2002]
- NaCN (50% inhibition at 20 mM); Homo sapiens [Switala 2002]
- NaCN (50% inhibition at 25 mM); Listeria seeligeri [Switala 2002]
- NaCN (50% inhibition at 30 mM); Bos taurus [Switala 2002]
- NaCN (50% inhibition at 300 mM); Aspergillus niger [Switala 2002]
- NaCN (50% inhibition at 35 mM); Bordetella pertussis, Saccharomyces cerevisiae [Switala 2002]
- NaCN (50% inhibition at 60 mM); Bacteroides fragilis, Micrococcus luteus [Switala 2002]
- NaCN (50% inhibition at 80 mM); Proteus mirabilis, Serratia marcescens [Switala 2002]
- NaCN (50% inhibition at 9 mM); Escherichia coli [Switala 2002]
- NaN3; Penicillium simplicissimum, Halobacterium salinarum, Aspergillus niger, Bacteroides fragilis, Bordetella pertussis, Bos taurus, Brucella abortus, Escherichia coli, Helicobacter pylori, Homo sapiens, Listeria seeligeri, Micrococcus luteus, Proteus mirabilis, Pseudomonas aeruginosa, Pseudomonas syringae, Saccharomyces cerevisiae, Serratia marcescens, Xanthomonas campestris, Vigna mungo [Fraaije 1996, Brown-Peterson 1995, Kikuchi-Torii 1982, Switala 2002, Kandukuri 2012]
- NaN3 (50% inhibition at 0.001 mM); Methanobrevibacter arboriphilus [Shima 2001]
- NaN3 (50% inhibition at 0.0018 mM); Beta vulgaris var. cicla [Dincer 2001]
- NaN3 (50% inhibition for catalase at 0.15 mM, for peroxidase at 0.73 mM); Rhodobacter capsulatus [Hochman 1987]
- NaN3 (68% inhibition of catalase activity and 90% inhibition of peroxidase activity at 0.1 mM, 92% inhibition of catalase activity and 99% inhibition of peroxidase activity at 1 mM); Mycobacterium sp. [Ro 2003]
- NaN3 (76.4% inactivation at 0.005 mM); Cereibacter sphaeroides [Terzenbach 1998]
- NaN3 (97% inactivation at 0.1 mM); Vibrio rumoiensis [Yumoto 2000]
- NaN3 (98% inhibition at 1 mM); Neurospora crassa [Jacob 1979a]
- NaN3 (IC50: 0.001 mM); Methanosarcina barkeri [Shima 1999]
- NaN3 (TvC-I and TvC-II, at micromolar range); Trigonopsis variabilis [Monti 2003]
- NaN3 (acting in vitro); Homo sapiens [Aebi 1983]
- NaN3 (complete inhibition at 0.01 mM); Pseudomonas syringae [Klotz 1995]
- NaN3 (effective inhibition); Halobacterium salinarum [Brown-Petersen 1993]
- NaN3 (non-competitive inhibition); Capra capra [Chatterjee 1993]
- NaN3 (strong inhibition); Xanthomonas campestris [Chauvatcharin 2003]
- NaN3 strong inhibition for all three isoforms at 0.001 mM; Zea mays [Chandlee 1983]
- nitrite (efficiency of inhibition sharply increases in presence of chloride, bromide, thiocyanate. Inhibition involves NO+ ions rather than NO molecules due to nitrosation of enzyme, and the enhancement of inhibition in presence of halide ions may be caused by nitrosyl halide formation); Bos taurus [Titov 2008]
- nitrite (in vitro inhibitor); Homo sapiens [Aebi 1983]
- nitrite (nitrite effectively reduces inactive catalase compound II to the ferric enzyme. Presence of chloride significantly enhances nitrite-induced catalase inhibition); Bos taurus [Krych-Madej 2017]
- nitrite (uncompetitive inhibitor); Homo sapiens [Boehmer 2011]
- NO (generated from 1-(N,N-diethylamino)diazen-1-ium-1,2-diolate, competitive inhibitor, nitrosylated catalase is kinetically labile, NO tends to dissociate rapidly from the active site, binding structure, overview. Kinetic analysis of dissociation of NO from the enzyme-inhibitor complex); Bos taurus [Purwar 2011]
- oleic acid (the incubation of Jurkat cells with 0.2 mM oleic acid causes a significant decrease of catalase activity but not of protein or mRNA content); Homo sapiens [Azevedo-Martins 2008]
- oxalic acid (51% inhibition at 4 mM); Capra capra [Chatterjee 1993]
- p-chloromercuribenzoate (complete inhibition at 0.33 mM, summation effect with 2-mercaptoethanol); Capra capra [Chatterjee 1993]
- palmitic acid (the incubation of Jurkat cells with 0.2 mM palmitic acid causes a significant decrease of catalase activity but not of protein or mRNA content); Homo sapiens [Azevedo-Martins 2008]
- pentaerythritol tetranitrate; Homo sapiens [Boehmer 2011]
- phenol (inhibition of catalase activity); Bacillus sp. (in: Bacteria) [Ogawa 2004]
- pyocyanin (may decrease cellular catalase activity via both transcriptional regulation and direct inactivation of the enzyme); Homo sapiens [O'Malley 2003]
- pyrogallol; Bos taurus [Krych 2013]
- Pyruvic acid (16% inhibition at 5 mM); Capra capra [Chatterjee 1993]
- quercetin; Bos taurus [Krych 2013]
- rutin; Bos taurus [Krych 2013]
- S-nitrosocysteine; Bos taurus [Titov 2008]
- S-nitrosoglutathione; Bos taurus, Homo sapiens [Titov 2008, Boehmer 2011]
- SDS (55% inhibition at 0.01%); Beta vulgaris var. cicla [Dincer 2001]
- SO3- (weak inhibition at 4 mM); Capra capra [Chatterjee 1993]
- Sodium azide; Bos taurus [Krych 2013]
- Sodium azide (0.00052 mM, 50% inhibition); Rhodospirillum rubrum [Kang 2006]
- Sodium azide (0.05 mM, 69% inhibition); Acinetobacter sp. YS0810 [Fu 2014]
- Sodium azide (only 10% inhibition at 1 mM); Pyrobaculum calidifontis [Amo 2002]
- Sodium azide (strong inhibition); Oceanobacillus oncorhynchi [Calandrelli 2008]
- Sodium cyanide (0.0115 mM, 50% inhibition); Rhodospirillum rubrum [Kang 2006]
- Sodium cyanide (maximum inhibition in the catalase activity is noted in liver on day 4 (about 82.6%) and minimum inhibition is observed in brain on day 1 (about 18.9%), while all exposure periods witnessed continuously decreases catalase activity in all the tissues as compared to control); Cyprinus carpio [David 2008]
- Sodium dithionite (inhibitory); Cereibacter sphaeroides [Terzenbach 1998]
- sodium nitroprusside; Homo sapiens [Boehmer 2011]
- stearic acid (the incubation of Jurkat cells with 0.2 mM stearic acid causes a significant decrease of catalase activity but not of protein or mRNA content); Homo sapiens [Azevedo-Martins 2008]
- Urea (50% inhibition at 4 M in 3.5 min); Beta vulgaris var. cicla [Dincer 2001]

Ki:
- estimated kinetic parameters for catalase inactivation in various media, kinetic model of inactivation, overview; Bos taurus [Cantemir 2013]
- 0.001 mM for NaN3 (pH 7.0, 37°C); Xanthomonas campestris [Chauvatcharin 2003]
- 0.0017 mM for NaN3 (non-competitive inhibition); Capra capra [Chatterjee 1993]
- 0.002 mM for NaN3; Halobacterium salinarum [Brown-Peterson 1995]
- 0.018 mM for KCN; Halobacterium salinarum [Brown-Peterson 1995]
- 0.03 mM for NaN3; Halobacterium salinarum [Brown-Petersen 1993]
- 0.05 mM for KCN; Halobacterium salinarum [Brown-Petersen 1993]
- 0.053 mM for 4-aminoantipyrine (catalase activity, pH 8.5, 30°C); Bacillus sp. (in: Bacteria) [Ogawa 2004]
- 0.14 mM for phenol (catalase activity, pH 8.5, 30°C); Bacillus sp. (in: Bacteria) [Ogawa 2004]
- 0.55 mM for formaldehyde (non-competitive inhibition); Capra capra [Chatterjee 1993]
- 1.5 mM for L-tryptophan (non-competitive inhibition); Capra capra [Chatterjee 1993]
- 1.6 mM for indole acetic acid (non-competitive inhibition); Capra capra [Chatterjee 1993]
- 2 mM for 3-Amino-1,2,4-triazole (pH 7.0, 37°C); Xanthomonas campestris [Chauvatcharin 2003]
- 6.7 mM for L-cysteine (non-competitive inhibition); Capra capra [Chatterjee 1993]

IC50:
- 0.0000002 mM for azide (erytrocyctic CAT, at 25°C, pH not specified in the publication); Homo sapiens [Boehmer 2011]
- 0.000014 mM for myricetin (pH 7.0, 23°C); Bos taurus [Krych 2013]
- 0.000029 mM for epicatechin gallate (pH 7.0, 23°C); Bos taurus [Krych 2013]
- 0.0003 mM for hydroxylamine; Bacillus sp. (in: Bacteria) [Wang 2008]
- 0.00033 mM for epigallocatechin gallate (pH 7.0, 23°C); Bos taurus [Krych 2013]
- 0.0004 mM for azide (pH 7.0, 25°C); Rhodospirillum rubrum [Lee 2007]
- 0.00095 mM for nitrite (pH 5.0, temperature not specified in the publication); Bos taurus [Krych-Madej 2017]
- 0.001 mM for NaN3 (IC50: 0.001 mM); Methanosarcina barkeri [Shima 1999]
- 0.00122 mM for (+)-catechin (pH 7.0, 23°C); Bos taurus [Krych 2013]
- 0.0015 mM for azide (in 50 mM sodium phosphate buffer, pH 7.8, at 37°C); Paracoccidioides brasiliensis [Chagas 2010]
- 0.0017 mM for azide; Bacillus sp. (in: Bacteria) [Wang 2008]
- 0.0018 mM for pyrogallol (pH 7.0, 23°C); Bos taurus [Krych 2013]
- 0.002 mM for hydroxylamine (in 50 mM sodium phosphate buffer, pH 7.8, at 37°C); Paracoccidioides brasiliensis [Chagas 2010]
- 0.0044 mM for hydroxylamine (pH 7.0, 25°C); Rhodospirillum rubrum [Lee 2007]
- 0.005 mM for KCN (IC50: 0.005 mM); Methanosarcina barkeri [Shima 1999]
- 0.007 mM for nitrite (pH 6.0, temperature not specified in the publication); Bos taurus [Krych-Madej 2017]
- 0.0088 mM for cyanide (pH 7.0, 25°C); Rhodospirillum rubrum [Lee 2007]
- 0.009 mM for azide (hemolysate CAT, at 25°C, pH not specified in the publication); Homo sapiens [Boehmer 2011]
- 0.009 mM for nitrite (erythrocytic CAT, at 25°C, pH not specified in the publication); Homo sapiens [Boehmer 2011]
- 0.01 mM for azide (first isoform, 25°C, pH 4.5); Brassica oleracea var. gongylodes [Tayefi-Nasrabadi 2008a]
- 0.01 mM for azide (isoenzyme with optimum at pH 4.5); Brassica oleracea [Tayefi-Nasrabadi 2008b]
- 0.0116 mM for luteolin (pH 7.0, 23°C); Bos taurus [Krych 2013]
- 0.0166 mM for apigenin (pH 7.0, 23°C); Bos taurus [Krych 2013]
- 0.02 mM for galangin (pH 7.0, 23°C); Bos taurus [Krych 2013]
- 0.033 mM for Astragalin (pH 7.0, 23°C); Bos taurus [Krych 2013]
- 0.036 mM for rutin (pH 7.0, 23°C); Bos taurus [Krych 2013]
- 0.045 mM for quercetin (pH 7.0, 23°C); Bos taurus [Krych 2013]
- 0.046 mM for gallic acid (pH 7.0, 23°C); Bos taurus [Krych 2013]
- 0.049 mM for (-)-epigallocatechin (pH 7.0, 23°C); Bos taurus [Krych 2013]
- 0.056 mM for catechol (pH 7.0, 23°C); Bos taurus [Krych 2013]
- 0.063 mM for nitrite (pH 7.0, temperature not specified in the publication); Bos taurus [Krych-Madej 2017]
- 0.0744 mM for kaempferol (pH 7.0, 23°C); Bos taurus [Krych 2013]
- 0.075 mM for azide (isoenzyme with optimum at pH 6.5); Brassica oleracea [Tayefi-Nasrabadi 2008b]
- 0.075 mM for azide (second isoform, 25°C, pH 6.5); Brassica oleracea var. gongylodes [Tayefi-Nasrabadi 2008a]
- 0.162 mM for nitrite (pH 7.4, temperature not specified in the publication); Bos taurus [Krych-Madej 2017]
- 0.168 mM for KCN (isoform Cat-2, IC50: 0.146 mM, catalase activity, IC50: 0.168 mM, peroxidase activity); Neurospora crassa [Peraza 2002]
- 0.2 mM for cyanide (isoenzyme with optimum at pH 6.5); Brassica oleracea [Tayefi-Nasrabadi 2008b]
- 0.2 mM for cyanide (second isoform, 25°C, pH 6.5); Brassica oleracea var. gongylodes [Tayefi-Nasrabadi 2008a]
- 0.345 mM for Sodium azide (pH 7.0, 23°C); Bos taurus [Krych 2013]
- 0.75 mM for nitrite (hemolysate CAT, at 25°C, pH not specified in the publication); Homo sapiens [Boehmer 2011]
- 1 mM for azide (isoenzyme with optimum at pH 10.0); Brassica oleracea [Tayefi-Nasrabadi 2008b]
- 1 mM for azide (third isoform, 25°C, pH 10.0); Brassica oleracea var. gongylodes [Tayefi-Nasrabadi 2008a]
- 12 mM for cyanide (first isoform, 25°C, pH 4.5); Brassica oleracea var. gongylodes [Tayefi-Nasrabadi 2008a]
- 12 mM for cyanide (isoenzyme with optimum at pH 4.5); Brassica oleracea [Tayefi-Nasrabadi 2008b]
- 2 mM for beta-mercaptoethanol; Bacillus sp. (in: Bacteria) [Wang 2008]
- 2 mM for cyanide (isoenzyme with optimum at pH 10.0); Brassica oleracea [Tayefi-Nasrabadi 2008b]
- 2 mM for cyanide (third isoform, 25°C, pH 10.0); Brassica oleracea var. gongylodes [Tayefi-Nasrabadi 2008a]
- 20 mM for 3-Amino-1,2,4-triazole (erythrocytic CAT, at 25°C, pH not specified in the publication); Homo sapiens [Boehmer 2011]
- 80 mM for 3-amino-1H-1,2,4-triazole (IC50: 80 mM); Methanosarcina barkeri [Shima 1999]

References:
[Peraza 2002] Peraza, L.; Hansberg, W. Neurospora crassa catalases, singlet oxygen and cell differentiation (2002), Biol. Chem., 383, 569-575.
[Shima 2001] Shima, S.; Sordel-Klippert, M.; Brioukhanov, A.; Netruspv, A.; Lindner, D.; Thauer, R.K. Characterization of a heme-dependent catalase from Methanobrevibacter arboriphilus (2001), Appl. Environ. Microbiol., 67, 3041-3045.
[Dincer 2001] Dincer, A.; Aydemir, T. Purification and characterization of catalase from chard (Beta vulgaris var. cicla) (2001), J. Enzyme Inhib., 16, 165-175.
[Yumoto 2000] Yumoto, I.; Ichihashi, D.; Iwata, H.; Istokovics, A.; Ichise, N.; Matsuyama, H.; Okuyama, H.; Kawasaki, K. Purification and characterization of a catalase from the facultatively psychrophilic bacterium Vibrio rumoiensis S-1T exhibiting high catalyse activity (2000), J. Bacteriol., 182, 1903-1909.
[Shima 1999] Shima, S.; Netrusov, A.; Sordel, M.; Wicke, M.; Hartmann, G.C.; Thauer, R.K. Purification, characterization, and primary structure of a monofunctional catalase from Methanosarcina barkeri (1999), Arch. Microbiol., 171, 317-323.
[Terzenbach 1998] Terzenbach, D.P.; Blaut, M. Purification and characterization of a catalase from the nonsulfur phototrophic bacterium Rhodobacter sphaeroides ATH 2.4.1 and its role in the oxidative stress response (1998), Arch. Microbiol., 169, 503-508.
[Fraaije 1996] Fraaije, M.W.; Roubroeks, H.P.; Hagen, W.R.; Van Berkel, W.J. Purification and characterization of an intracellular catalase-peroxidase from Penicillium simplicissimum (1996), Eur. J. Biochem., 235, 192-198.
[Brown-Peterson 1995] Brown-Peterson, N.J.; Salin, M.L. Purification and characterization of a mesohalic catalase from the halophilic bacterium Halobacterium halobium (1995), J. Bacteriol., 177, 378-384.
[Klotz 1995] Klotz, M.G.; Kim, Y.C.; Katsuwon, J. Cloning, characterization and phenotypic expression in Escherichia coli of catF, which encodes the catalytic subunit of catalyse isozyme CatF of Pseudomonas syringae (1995), Appl. Microbiol. Biotechnol., 43, 656-666.
[Chatterjee 1993] Chatterjee, U.; Sanwal, G.G. Purification and characterization of catalase from goat (Capra capra) lung (1993), Mol. Cell. Biochem., 126, 125-133.
[Brown-Petersen 1993] Brown-Petersen, N.J.; Salin, M.L. Purification of a catalase-peroxidase from Halobacterium halobium: Characterization of some unique properties of the halophilic enzyme (1993), J. Bacteriol., 175, 4197-4202.
[Hochman 1987] Hochman, A.; Shemesh, A. Purification and characterization of a catalase-peroxidase from the photosynthetic bacterium Rhodopseudomonas capsulata (1987), J. Biol. Chem., 262, 6871-6876.
[Mozaffar 1986] Mozaffar, S.; Ueda, M.; Kitatsuji, K.; Shimizu, S.; Osumi, M.; Tanaka, A. Properties of catalase purified from a methanol-grown yeast, Kloeckera sp. 2201 (1986), Eur. J. Biochem., 155, 527-531.
[Nadler 1986] Nadler, V.; Goldberg, I.; Hochman, A. Comparative study of bacterial catalases (1986), Biochim. Biophys. Acta, 882, 234-241.
[Aebi 1984] Aebi, H.E. Catalase in vitro (1984), Methods Enzymol., 105, 121-126.
[Aebi 1983] Aebi, H.E. Catalase. Hydrogen-peroxide:hydrogen-peroxide oxidoreductase E.C. 1.11.1.6 (1983), Methods Enzym. Anal. , 3rd Ed. (Bergmeyer, H. U. , ed. ), 3, 373-386.
[Chandlee 1983] Chandlee, J.M.; Tsaftaris, A.S.; Scandalios, J.G. Purification and partial characterization of three genetically defined catalases of maize (1983), Plant Sci. Lett., 29, 117-131.
[Kikuchi-Torii 1982] Kikuchi-Torii, K.; Hayashi, S.; Nakamoto, H. Properties of Aspergillus niger catalase (1982), J. Biochem., 92, 1449-1456.
[Jacob 1979a] Jacob, G.S.; Orme-Johnson, W.H. Catalase of Neurospora crassa. 1. Induction, purification, and physical properties (1979), Biochemistry, 18, 2967-2974.
[Miyahara 1978] Miyahara, T.; Takeda, A.; Hachimori, A.; Samejima, T. On the heterogeneity of catalase from goat liver. Purification and characterization (1978), J. Biochem., 84, 1267-1276.
[Schiefer 1976] Schiefer, S.; Teifel, W.; Kindl, H. Plant microbody proteins, I. Purification and characterization of catalase from leaves of Lens culinaris (1976), Hoppe-Seyler's Z. Physiol. Chem., 357, 163-175.
[Switala 2002] Switala, J.; Loewen, P.C. Diversity of properties among catalases (2002), Arch. Biochem. Biophys., 401, 145-154.
[Ogawa 2004] Ogawa, J.; Sulistyaningdyah, W.T.; Li, Q.S.; Tanaka, H.; Xie, S.X.; Kano, K.; Ikeda, T.; Shimizu, S. Two extracellular proteins with alkaline peroxidase activity, a novel cytochrome c and a catalase-peroxidase, from Bacillus sp. No.13 (2004), Biochim. Biophys. Acta, 1699, 65-75.
[Chauvatcharin 2003] Chauvatcharin, N.; Vattanaviboon, P.; Switala, J.; Loewen, P.C.; Mongkolsuk, S. Cloning and characterization of katA, encoding the major monofunctional catalase from Xanthomonas campestris pv. phaseoli and characterization of the encoded catalase KatA (2003), Curr. Microbiol., 46, 83-87.
[Monti 2003] Monti, D.; Baldaro, E.; Riva, S. Separation and characterization of two catalase activities isolated from the yeast Trigonopsis variabilis (2003), Enzyme Microb. Technol., 32, 596-605.
[Ro 2003] Ro, Y.T.; Lee, H.I.; Kim, E.J.; Koo, J.H.; Kim, E.; Kim, Y.M. Purification, characterization, and physiological response of a catalase-peroxidase in Mycobacterium sp. strain JC1 DSM 3803 grown on methanol (2003), FEMS Microbiol. Lett., 226, 397-403.
[Amo 2002] Amo, T.; Atomi, H.; Imanaka, T. Unique presence of a manganese catalase in a hyperthermophilic archaeon, Pyrobaculum calidifontis VA1 (2002), J. Bacteriol., 184, 3305-3312.
[O'Malley 2003] O'Malley, Y.Q.; Reszka, K.J.; Rasmussen, G.T.; Abdalla, M.Y.; Denning, G.M.; Britigan, B.E. The Pseudomonas secretory product pyocyanin inhibits catalase activity in human lung epithelial cells (2003), Am. J. Physiol., 285, L1077-1086.
[Kang 2006] Kang, Y.S.; Lee, D.H.; Yoon, B.J.; Oh, D.C. Purification and characterization of a catalase from photosynthetic bacterium Rhodospirillum rubrum S1 grown under anaerobic conditions (2006), J. Microbiol., 44, 185-191.
[Tayefi-Nasrabadi 2008a] Tayefi-Nasrabadi, H. Catalytic properties of three catalases from kohlrabi (Brassica oleracea gongylodes) (2008), Afr. J. Biotechnol., 7, 472-475.
[Titov 2008] Titov, V.Y.; Petrenko, Y.M.; Vanin, A.F. Mechanism of inhibition of catalase by nitro and nitroso compounds (2008), Biochemistry, 73, 92-96.
[Mondal 2008] Mondal, P.; Ray, M.; Kar, M.; Sabat, S.C. Molecular identification and properties of a light-insensitive rice catalase-B expressed in E. coli (2008), Biotechnol. Lett., 30, 563-568.
[Herve-Grepinet 2008] Herve-Grepinet, V.; Veillard, F.; Godat, E.; Heuze-Vourch, N.; Lecaille, F.; Lalmanach, G. Extracellular catalase activity protects cysteine cathepsins from inactivation by hydrogen peroxide (2008), FEBS Lett., 582, 1307-1312.
[Thomasz 2007] Thomasz, L.; Aran, M.; Pizarro, R.A.; Ibanez, J.; Pisarev, M.A.; Converso, D.; Juvenal, G.J.; Krawiec, L. Inhibition of peroxidase and catalase activities and modulation of hydrogen peroxide level by inositol phosphoglycan-like compounds (2007), Horm. Metab. Res., 39, 14-19.
[Lee 2007] Lee, D.H.; Oh, D.C.; Oh, Y.S.; Malinverni, J.C.; Kukor, J.J.; Kahng, H.Y. Cloning and characterization of monofunctional catalase from photosynthetic bacterium Rhodospirillum rubrum S1 (2007), J. Microbiol. Biotechnol., 17, 1460-1468.
[Tejera Garcia 2007] Tejera Garcia, N.A.; Iribarne, C.; Palma, F.; Lluch, C. Inhibition of the catalase activity from Phaseolus vulgaris and Medicago sativa by sodium chloride (2007), Plant Physiol. Biochem., 45, 535-541.
[Ebara 2008] Ebara, S.; Shigemori, Y. Alkali-tolerant high-activity catalase from a thermophilic bacterium and its overexpression in Escherichia coli (2008), Protein Expr. Purif., 57, 255-260.
[Wang 2008] Wang, W.; Sun, M.; Liu, W.; Zhang, B. Purification and characterization of a psychrophilic catalase from Antarctic Bacillus (2008), Can. J. Microbiol., 54, 823-828.
[Azevedo-Martins 2008] Azevedo-Martins, A.; Curi, R. Fatty acids decrease catalase activity in human leukaemia cell lines (2008), Cell Biochem. Funct., 26, 87-94.
[Tayefi-Nasrabadi 2008b] Tayefi-Nasrabadi, H. Some biochemical properties of catalase from kohlrabi (Brassica oleracea gongylodes) (2008), J. Biol. Sci., 8, 649-653.
[Alptekin 2009] Alptekin, O.; Tuekel, S.; Yildirim, D.; Alagoez, D. Characterization and properties of catalase immobilized onto controlled pore glass and its application in batch and plug-flow type reactors (2009), J. Mol. Catal. B, 58, 124-131.
[David 2008] David, M.; Munaswamy, V.; Halappa, R.; Marigoudar, S. Impact of sodium cyanide on catalase activity in the freshwater exotic carp, Cyprinus carpio (Linnaeus) (2008), Pestic. Biochem. Physiol., 92, 15-18.
[Shao 2008] Shao, N.; Beck, C.F.; Lemaire, S.D.; Krieger-Liszkay, A. Photosynthetic electron flow affects H2O2 signaling by inactivation of catalase in Chlamydomonas reinhardtii (2008), Planta, 228, 1055-1066.
[Calandrelli 2008] Calandrelli, V.; Gambacorta, A.; Romano, I.; Carratore, V.; Lama, L. A novel thermo-alkali stable catalase-peroxidase from Oceanobacillus oncorhynchi subsp. incaldaniensis: Purification and characterization (2008), World J. Microbiol. Biotechnol., 24, 2269-2275.
[Boehmer 2011] Boehmer, A.; Jordan, J.; Tsikas, D. High-performance liquid chromatography ultraviolet assay for human erythrocytic catalase activity by measuring glutathione as o-phthalaldehyde derivative (2011), Anal. Biochem., 410, 296-303.
[Chagas 2010] Chagas, R.F.; Bailao, A.M.; Fernandes, K.F.; Winters, M.S.; Pereira, M.; Soares, C.M. Purification of Paracoccidioides brasiliensis catalase P: subsequent kinetic and stability studies (2010), J. Biochem., 147, 345-351.
[Purwar 2011] Purwar, N.; McGarry, J.M.; Kostera, J.; Pacheco, A.A.; Schmidt, M. Interaction of nitric oxide with catalase: structural and kinetic analysis (2011), Biochemistry, 50, 4491-4503.
[Krych 2013] Krych, J.; Gebicka, L. Catalase is inhibited by flavonoids (2013), Int. J. Biol. Macromol., 58, 148-153.
[Kandukuri 2012] Kandukuri, S.S.; Noor, A.; Ranjini, S.S.; Vijayalakshmi, M.A. Purification and characterization of catalase from sprouted black gram (Vigna mungo) seeds (2012), J. Chromatogr. B, 889-890, 50-54.
[Cantemir 2013] Cantemir, A.; Raducan, A.; Puiu, M.; Oancea, D. Kinetics of thermal inactivation of catalase in the presence of additives (2013), Process Biochem., 48, 471-477.
[Kamat 2011] Kamat, S.S.; Holmes-Hampton, G.P.; Bagaria, A.; Kumaran, D.; Tichy, S.E.; Gheyi, T.; Zheng, X.; Bain, K.; Groshong, C.; Emtage, S.; Sauder, J.M.; Burley, S.K.; Swaminathan, S.; Lindahl, P.A.; Raushel, F.M. The catalase activity of diiron adenine deaminase (2011), Protein Sci., 20, 2080-2094.
[Fu 2014] Fu, X.; Wang, W.; Hao, J.; Zhu, X.; Sun, M. Purification and characterization of catalase from marine bacterium Acinetobacter sp. YS0810 (2014), BioMed Res. Int., 2014, 409626 .
[Mina 2015] Mina, S.; Marot-Leblond, A.; Cimon, B.; Fleury, M.J.; Larcher, G.; Bouchara, J.P.; Robert, R. Purification and characterization of a mycelial catalase from Scedosporium boydii, a useful tool for specific antibody detection in patients with cystic fibrosis (2015), Clin. Vaccine Immunol., 22, 37-45 .
[Wang 1998] Wang, H.; Tokusige, Y.; Shinoyama, H.; Fujii, T.; Urakami, T. Purification and characterization of a thermostable catalase from culture broth of Thermoascus aurantiacus (1998), J. Ferment. Bioeng., 85, 169-173 .
[Krych-Madej 2017] Krych-Madej, J.; Gebicka, L. Interactions of nitrite with catalase Enzyme activity and reaction kinetics studies (2017), J. Inorg. Biochem., 171, 10-17 .
[Dong 2015] Dong, W.; Hou, Y.; Li, S.; Wang, F.; Zhou, J.; Li, Z.; Wang, Y.; Huang, F.; Fu, L.; Huang, Y.; Cui, Z. Purification, cloning, expression, and biochemical characterization of a monofunctional catalase, KatP, from Pigmentiphaga sp. DL-8 (2015), Protein Expr. Purif., 108, 54-61 .